Caption: Clavaric acid and ganoderic acid biosynthetic pathways. Numbers in the squalene molecule indicate the site for subsequent oxidations. Question marks in the ganoderic acid biosynthetic pathway denote hypothetical oxidation, reduction, and acetylation reactions
Paper: Anticancer Secondary Metabolites Produced by Fungi: Potential and Representative Compounds. Carlos García-Estrada, et al. Int J Mol Sci. 2026 Jan;27(1). PMC12785832, F9
Pathway figure: Clavaric acid and ganoderic acid biosynthetic pathways
